SEED subsystem: Murein Hydrolases

The enzymes involved in degradation of peptidoglycan (murein)

Literature:
Structure, function, and assembly of cell walls of gram-positive bacteria. Shockman GD Annual review of microbiology 1983, PMID 6139058
The murein hydrolases of Escherichia coli: properties, functions and impact on the course of infections in vivo. Höltje JV Journal of general microbiology 1991 Mar, PMID 1674525
dacD, an Escherichia coli gene encoding a novel penicillin-binding protein (PBP6b) with DD-carboxypeptidase activity. Baquero MR Journal of bacteriology 1996 Dec, PMID 8955390
Molecular control of bacterial death and lysis. Rice KC Microbiology and molecular biology reviews : MMBR 2008 Mar, PMID 18322035